Biotransformation rule bt0055: 1-carboxy-2-unsubstituted Aromatic -> Catechol derivative (EAWAG-BBD)

Aerobic Likelihood: Likely
EAWAG-BBD Reaction(s):
Not found
Comments:
This rule handles the dioxygenation of 1-carboxyl-2-unsubstituted aromatics (bt0368) and subsequent oxidation to form the catechol derivative (bt0056).This rule is restricted from acting on phthalate, cumate and 1-naphthoate derivatives. All fused aromatic ring products with hydroxyls at 2,3 position are excluded. All pyridines with N para to carboxylate have been excluded. This rule acts on both cis and trans-dihydrodiol intermediates.
Similarities:
bt0005: vic-unsubstituted Aromatic --> vic-Dihydroxyaromatic
bt0439: 2-Phenylacyl derivative --> Catechol derivative + Acyl derivative
Enzymes whose known reactions match this rule in silico (enviLink): cis-3,4-phenanthrenedihydrodiol-4-carboxylate dehydrogenase (EC 1.3.-.-);  (EC 1.3.1.-); 1,6-dihydroxycyclohexa-2,4-diene-1-carboxylate dehydrogenase (EC 1.3.1.25); (3S,4R)-3,4-dihydroxycyclohexa-1,5-diene-1,4-dicarboxylate dehydrogenase (EC 1.3.1.53); 4-methylcyclohexa-3,5-diene-1,2-cis-diol-1-carboxylic acid dehydrogenase (EC 1.3.1.67); 1,2-dihydroxy-6-methylcyclohexa-3,5-dienecarboxylate dehydrogenase (EC 1.3.1.68).